Organism: Bacillus subtilis subsp. subtilis str. 168
Source: Abasy Atlas
Method: natural decomposition of the regulatory network into locally independent modules

Genes:
- immR: XRE family transcriptional regulator
- new_535832_536095
- nicK
- xis
- ydcO: hypothetical protein
- ydcP: hypothetical protein
- ydcQ: Ftsk domain-containing protein YdcQ
- ydcS: hypothetical protein
- ydcT: hypothetical protein
- yddA: hypothetical protein
- yddB: hypothetical protein
- yddC: hypothetical protein
- yddD: hypothetical protein
- yddE: hypothetical protein
- yddF: hypothetical protein
- yddG: membrane protein
- yddH: endopeptidase YddH
- yddI: hypothetical protein
- yddJ: hypothetical protein
- ydzL: hypothetical protein

Regulatory module: Module M117: DNA replication initiation
Enriched processes: DNA replication initiation (GO:0006270, q = 2.9e-02); DNA integration (GO:0015074, q = 4.5e-04)
